Organism: Bos taurus

Receptors in cell-cell communication lists:
- ACKR1 (Atypical chemokine receptor 1): listed by ConnectomeDB2025; inferred from the human pair; PMID 15358176
- CXCR1: listed by ConnectomeDB2025; inferred from the human pair; PMID 10188995, 1379593, 15282370, 17197447, 1840701, 8137938, 8940121
- CXCR2 (C-X-C chemokine receptor type 2): listed by ConnectomeDB2025; PMID 10188995, 11511101, 1379593, 15282370, 8137938, 8626516, 8702798, 8940121
- SDC1 (Syndecan-1): listed by ConnectomeDB2025; inferred from the human pair; PMID 12902511
- SDC2 (Syndecan-2): listed by ConnectomeDB2025; inferred from the human pair; PMID 14527339

Ligand: CXCL8
Protein name: Interleukin-8